Guanine nucleotide-binding protein G(z) subunit alpha (gene GNAZ, UniProt P19086, HMDBP11497, locus 22q11.22); also called G(x) alpha chain, Gz-alpha

Organism: Homo sapiens
Location: Lipid-anchor; Membrane
General function: Involved in signal transducer activity
Specific function: Guanine nucleotide-binding proteins (G proteins) are involved as modulators or transducers in various transmembrane signaling systems
Domains: G-alpha (PF00503)

Associated metabolites:
Guanosine triphosphate; Guanosine diphosphate; Guanosine monophosphate

Gene Ontology:
Function: signal transducer activity; guanyl nucleotide binding; guanyl ribonucleotide binding; gtp binding; purine nucleotide binding; molecular transducer activity; binding; nucleotide binding
Process: g-protein coupled receptor protein signaling pathway; cell surface receptor linked signaling pathway; signaling pathway; signaling; signal transduction; regulation of cellular process; regulation of biological process; biological regulation

References:
PMID 14702039, PMID 15489334, PMID 15461802, PMID 3129724, PMID 2115889, PMID 1908722